Organism: Homo sapiens
Source: PhosphoSitePlus regulatory sites

Modified sites with a known effect (1):
- I848 phosphorylation: LNMLIKIiGNSVGAL | domain Ion_trans | function: activity, induced; protein conformation | PMID 33361158

Protein: SCN9A (sodium voltage-gated channel alpha subunit 9)
Protein type: Channel, sodium; Membrane protein, integral; Membrane protein, multi-pass
UniProt: Q15858-3
